One subsystem of Human-GEM, a genome-scale metabolic model of Homo sapiens: 4012 reactions and 533 genes (part 17 of 22).

reaction | equation | compartment | EC | gene rule | PMID
transport of glucuronate (cytosol to endoplasmic reticulum) | glucuronate [cytosol] => glucuronate [endoplasmic reticulum] | several | - | - | -
Transport of Xanthine | xanthine [extracellular] <=> xanthine [cytosol] | several | - | - | -
transport of xanthine (cytosol to peroxisome) | xanthine [cytosol] <=> xanthine [peroxisome] | several | - | PXMP2 | 19352492
Transport of XMP | xanthosine-5-phosphate [extracellular] <=> xanthosine-5-phosphate [cytosol] | several | - | - | -
Transport of Xanthosine | xanthosine [extracellular] <=> xanthosine [cytosol] | several | - | - | -
Transport of 3-Phospho-D-Glycerate | 3-phospho-D-glycerate [extracellular] <=> 3-phospho-D-glycerate [cytosol] | several | - | - | -
transport of 3-phospho-D-glycerate (cytosol to mitochondria) | 3-phospho-D-glycerate [cytosol] <=> 3-phospho-D-glycerate [mitochondria] | several | - | - | 4358819
Transport of UDP-Glucuronate | UDP-glucuronate [extracellular] <=> UDP-glucuronate [cytosol] | several | - | - | -
hyaluronan synthase (UDP-glucuronate) | UDP-glucuronate [cytosol] + UDP-N-acetylglucosamine [cytosol] => 2 H+ [cytosol] + hyaluronan biosynthesis, precursor 1 [extracellular] + 2 UDP [cytosol] | several | 2.4.1.212 | HAS3 or HAS1 or HAS2 | -
hyaluronan synthase (hyaluronan biosynthesis, precursor 1) | hyaluronan biosynthesis, precursor 1 [extracellular] + UDP-glucuronate [cytosol] + UDP-N-acetylglucosamine [cytosol] => 2 H+ [cytosol] + hyaluronate [extracellular] + 2 UDP [cytosol] | several | 2.4.1.212 | HAS3 or HAS1 or HAS2 | -
transport of hyaluronate (extracellular to lysosome) | hyaluronate [extracellular] => hyaluronate [lysosome] | several | - | - | -
Transport of Glycerophosphoric Acid | sn-glycerol-3-phosphate [extracellular] <=> sn-glycerol-3-phosphate [cytosol] | several | - | - | -
transport of Pi (mitochondria to cytosol) and sn-glycerol-3-phosphate (cytosol to mitochondria) | Pi [mitochondria] + sn-glycerol-3-phosphate [cytosol] => Pi [cytosol] + sn-glycerol-3-phosphate [mitochondria] | several | - | - | 12811562
transport of sn-glycerol-3-phosphate (cytosol to mitochondria) | sn-glycerol-3-phosphate [cytosol] => sn-glycerol-3-phosphate [mitochondria] | several | - | - | -
transport of sn-glycerol-3-phosphate (cytosol to peroxisome) | sn-glycerol-3-phosphate [cytosol] <=> sn-glycerol-3-phosphate [peroxisome] | several | - | PXMP2 | 17045662, 19352492
Formation of Glycerol-3-Phosphate | Glycerol 2-Phosphate <=> sn-glycerol-3-phosphate | cytosol | 3.1.1.4 | - | 182119, 3829393
Transport of Nicotinate D-Ribonucleotide | nicotinate ribonucleotide [extracellular] <=> nicotinate ribonucleotide [cytosol] | several | - | - | -
transport of nicotinate ribonucleotide (cytosol to nucleus) | nicotinate ribonucleotide [cytosol] <=> nicotinate ribonucleotide [nucleus] | several | - | - | -
Transport of Orotidylic Acid | orotidine-5-phosphate [extracellular] <=> orotidine-5-phosphate [cytosol] | several | - | - | -
Heme Transport by ABCg2 | ATP [cytosol] + H2O [cytosol] + heme [cytosol] => ADP [cytosol] + H+ [cytosol] + heme [extracellular] + Pi [cytosol] | several | - | ABCG2 | -
Bile Acid Transport by ABCa8 | ATP [cytosol] + H2O [cytosol] + taurocholate [extracellular] => ADP [cytosol] + H+ [cytosol] + Pi [cytosol] + taurocholate [cytosol] | several | - | ABCA8 | -
Transport of L-Arginosuccinic Acid | argininosuccinate [cytosol] => argininosuccinate [extracellular] | several | - | - | -
Transport of O-Propanoylcarnitine | Na+ [cytosol] + O-propanoylcarnitine [cytosol] => Na+ [extracellular] + O-propanoylcarnitine [extracellular] | several | - | SLC22A5 | -
Transport of O-Propanoylcarnitine, Sodium Symport | O-propanoylcarnitine [cytosol] <=> O-propanoylcarnitine [extracellular] | several | - | - | -
Transport of Azelaic Acid (C08261, Azelate), Extracellular | azelaic acid [cytosol] <=> azelaic acid [extracellular] | several | - | - | -
Secretion of 3-Methyl-Thio-Propionate | 3-Methyl-Thio-Propionate [cytosol] => 3-Methyl-Thio-Propionate [extracellular] | several | - | - | 3899101, 3085650, 1770796, 3689352
Transport of Elaidic Carnitine, Sodium Symport | (9E)-octadecenoylcarnitine [cytosol] + Na+ [cytosol] <=> (9E)-octadecenoylcarnitine [extracellular] + Na+ [extracellular] | several | - | - | -
Transport of Elaidic Carnitine by Diffusion | (9E)-octadecenoylcarnitine [cytosol] <=> (9E)-octadecenoylcarnitine [extracellular] | several | - | - | -
Transport of Phenyl Lactate | H+ [cytosol] + Phenyllactate [cytosol] <=> H+ [extracellular] + Phenyllactate [extracellular] | several | - | - | -
Transport of 21-Hydroxypregnenolone, Active Transport | 21-hydroxypregnenolone [cytosol] + ATP [cytosol] + H2O [cytosol] => 21-hydroxypregnenolone [extracellular] + ADP [cytosol] + H+ [cytosol] + Pi [cytosol] | several | - | - | -
Transport of 21-Hydroxypregnenolone, Diffusion | 21-hydroxypregnenolone [cytosol] <=> 21-hydroxypregnenolone [extracellular] | several | - | - | -
Transport of 3- (4-Hydroxyphenyl)Lactate | 4-hydroxyphenyllactate [cytosol] + H+ [cytosol] <=> 4-hydroxyphenyllactate [extracellular] + H+ [extracellular] | several | - | - | -
transport of 3-(3-Hydroxy-Phenyl)Propionate Hydroxy Derivative Glucuronide (cytosol to extracellular) | 3-(3-Hydroxy-Phenyl)Propionate Hydroxy Derivative Glucuronide [cytosol] <=> 3-(3-Hydroxy-Phenyl)Propionate Hydroxy Derivative Glucuronide [extracellular] | several | - | - | 11375750
Transpot of 3-Hydroxypropionate | hydracrylate [cytosol] <=> hydracrylate [extracellular] | several | - | - | -
Transport of 3-Methoxytyramine, Diffusion | 3-methoxytyramine [cytosol] <=> 3-methoxytyramine [extracellular] | several | - | - | -
Transport of 3-Ureidoisobutyrate, Diffusion | 3-ureidoisobutyrate [cytosol] <=> 3-ureidoisobutyrate [extracellular] | several | - | - | -
Diffusion of 4-Acetamidobutanoate | 4-acetamidobutanoate [extracellular] <=> 4-acetamidobutanoate [cytosol] | several | - | - | -
Transport of 4- (Trimethylammonio)Butanoate, Sodium Symport | gamma-butyrobetaine [cytosol] + Na+ [cytosol] <=> gamma-butyrobetaine [extracellular] + Na+ [extracellular] | several | - | - | -
Transport of 4- (Trimethylammonio)Butanoate, Proton Symport | gamma-butyrobetaine [cytosol] + H+ [cytosol] <=> gamma-butyrobetaine [extracellular] + H+ [extracellular] | several | - | - | -
Transport of 5, 6-Dihydrouracil, Sodium Symport | 5,6-Dihydrouracil [cytosol] + Na+ [cytosol] <=> 5,6-Dihydrouracil [extracellular] + Na+ [extracellular] | several | - | - | -
Transport of 5, 6-Dihydrouracil, Diffusion | 5,6-Dihydrouracil [cytosol] <=> 5,6-Dihydrouracil [extracellular] | several | - | - | -
Transport of 5(S)-HPETE, Active Transport | 5(S)-HPETE [cytosol] + ATP [cytosol] + H2O [cytosol] => 5(S)-HPETE [extracellular] + ADP [cytosol] + H+ [cytosol] + Pi [cytosol] | several | - | - | 9831619, 5555776, 23104810
Transport of 5(S)-HPETE, Diffusion | 5(S)-HPETE [cytosol] <=> 5(S)-HPETE [extracellular] | several | - | - | -
D-Arabitol Transport via Diffusion | D-Arabitol [extracellular] <=> D-Arabitol [cytosol] | several | - | - | -
D-Arabitol Transport in via Proton Symporter | H+ [extracellular] + D-Arabitol [extracellular] <=> H+ [cytosol] + D-Arabitol [cytosol] | several | - | - | -
Transport of N-Acetyl-L-Glutamate, Diffusion | N-acetyl-L-glutamate [cytosol] <=> N-acetyl-L-glutamate [extracellular] | several | - | - | -
Intra-Cellular Transport of Acetyl-Glycine | Acetyl-Glycine [mitochondria] <=> Acetyl-Glycine [cytosol] | several | - | - | 24816252
Extracellular Transport of Acetyl-Glycine | Acetyl-Glycine [cytosol] <=> Acetyl-Glycine [extracellular] | several | - | - | 24816252
Intracellular Transport of Acetyl-Lysine | Acetyl-L-Lysine [mitochondria] <=> Acetyl-L-Lysine [cytosol] | several | - | - | -
Transport of Acetyl-Lysine, Extracellular | Acetyl-L-Lysine [cytosol] <=> Acetyl-L-Lysine [extracellular] | several | - | - | -
Diffusion of N(2)-Acetyl-L-Ornithine | N-acetylornithine [cytosol] <=> N-acetylornithine [extracellular] | several | - | - | -
Intra-Cellular Transport of Acetyl-Threonine | Acetyl-Threonine [mitochondria] <=> Acetyl-Threonine [cytosol] | several | - | - | 24816252
Extracellular Transport of Acetyl-Threonine | Acetyl-Threonine [cytosol] <=> Acetyl-Threonine [extracellular] | several | - | - | 24816252
Transport of adipic acid, Diffusion | adipic acid [cytosol] <=> adipic acid [extracellular] | several | - | - | 20086080, 16829065, 19801636, 10446294
Secretion of 2-hydroxyadipic acid | 2-hydroxyadipic acid [cytosol] <=> 2-hydroxyadipic acid [extracellular] | several | - | - | -
Transport of Allantoin | allantoin [cytosol] <=> allantoin [extracellular] | several | - | - | -
Transport of S-Adenosyl-L-Methionine, Paracellular Transport | SAM [cytosol] <=> SAM [extracellular] | several | - | - | 15901349
Secretion of 19-Hydroxyandrost-4-Ene-3, 17-Dione | 19-Hydroxyandrost-4-Ene-3,17-Dione [cytosol] <=> 19-Hydroxyandrost-4-Ene-3,17-Dione [extracellular] | several | - | - | -
Transport of Biliverdin | biliverdin [cytosol] + Na+ [cytosol] <=> biliverdin [extracellular] + Na+ [extracellular] | several | - | - | -
(S)-2-Aminobutanoate | (S)-2-aminobutanoate [cytosol] <=> (S)-2-aminobutanoate [extracellular] | several | - | - | -
Transport of N-Acetylmethionine, Extracellular | Na+ [cytosol] + N-acetylmethionine [cytosol] <=> Na+ [extracellular] + N-acetylmethionine [extracellular] | several | - | SLC13A3 | 15337171, 21554324
Transport of N-Acetylmethionine, Intracellular | N-acetylmethionine [cytosol] <=> N-acetylmethionine [mitochondria] | several | - | - | 15337171, 21554324
Transport of Lithocholate, Intracellular | lithocholate [endoplasmic reticulum] <=> lithocholate [cytosol] | several | - | - | -
Transport of Lithocholate, Active Transport | ATP [cytosol] + H2O [cytosol] + lithocholate [cytosol] => ADP [cytosol] + H+ [cytosol] + lithocholate [extracellular] + Pi [cytosol] | several | - | ABCB11 or ABCC3 or ABCC11 | 19498215
Transport of Lithocholate, Sodium Symport | lithocholate [cytosol] + Na+ [cytosol] <=> lithocholate [extracellular] + Na+ [extracellular] | several | - | SLC10A1 | 19498215
Transport of Lithocholate, Intracellular | lithocholate [peroxisome] <=> lithocholate [cytosol] | several | - | - | -
Transport of Deoxycholate | 3alpha,12alpha-dihydroxy-5beta-cholanate [cytosol] + ATP [cytosol] + H2O [cytosol] => 3alpha,12alpha-dihydroxy-5beta-cholanate [extracellular] + ADP [cytosol] + H+ [cytosol] + Pi [cytosol] | several | - | ABCB11 or ABCC3 or ABCC11 | -
Transport of 13(S)-HPODE, Active | 13(S)-HPODE [cytosol] + ATP [cytosol] + H2O [cytosol] => 13(S)-HPODE [extracellular] + ADP [cytosol] + H+ [cytosol] + Pi [cytosol] | several | - | - | 9831619, 5555776, 23104810
Transport of 13(S)-HPODE, Diffusion | 13(S)-HPODE [cytosol] <=> 13(S)-HPODE [extracellular] | several | - | - | -
Transport of 5(S)-HETE, Active Transport | 5(S)-HETE [cytosol] + ATP [cytosol] + H2O [cytosol] => 5(S)-HETE [extracellular] + ADP [cytosol] + H+ [cytosol] + Pi [cytosol] | several | - | - | 9831619, 5555776, 23104810
Transport of 5(S)-HETE, Diffusion | 5(S)-HETE [cytosol] <=> 5(S)-HETE [extracellular] | several | - | - | -
Transport of Taurodeoxycholate | ATP [cytosol] + H2O [cytosol] + taurodeoxycholate [cytosol] => ADP [cytosol] + H+ [cytosol] + Pi [cytosol] + taurodeoxycholate [extracellular] | several | - | ABCB11 or ABCC3 or ABCC11 | -
Transport of Prostaglandin A2, Intracellular | prostaglandin A2 [mitochondria] <=> prostaglandin A2 [cytosol] | several | - | - | -
Transport of Prostaglandin A2, Intracellular | prostaglandin A2 [endoplasmic reticulum] <=> prostaglandin A2 [cytosol] | several | - | - | -
Transport of Lipoxin A4, Proton Symport | H+ [cytosol] + lipoxin A4 [cytosol] <=> H+ [extracellular] + lipoxin A4 [extracellular] | several | - | - | 7810593
Transport of Lipoxin B4, Proton Symport | H+ [cytosol] + lipoxin B4 [cytosol] <=> H+ [extracellular] + lipoxin B4 [extracellular] | several | - | - | 7810593
Transport of Anandamide, Diffusion | anandamide [cytosol] <=> anandamide [extracellular] | several | - | - | 15979096, 15930521
Transport of 5, 6-EET, Active Transport | 5,6-EET [cytosol] + ATP [cytosol] + H2O [cytosol] => 5,6-EET [extracellular] + ADP [cytosol] + H+ [cytosol] + Pi [cytosol] | several | - | - | 9831619, 5555776, 23104810
Transport of 5, 6-EET, Diffusion | 5,6-EET [cytosol] <=> 5,6-EET [extracellular] | several | - | - | -
Transport of 8, 9-EET, Diffusion | 8,9-EET [cytosol] <=> 8,9-EET [extracellular] | several | - | - | -
Transport of 8, 9-EET, Active Transport | 8,9-EET [cytosol] + ATP [cytosol] + H2O [cytosol] => 8,9-EET [extracellular] + ADP [cytosol] + H+ [cytosol] + Pi [cytosol] | several | - | - | 9831619, 5555776, 23104810
Transport of 9 (10)-Epome, Active Transport | 9(10)-EpOME [cytosol] + ATP [cytosol] + H2O [cytosol] => 9(10)-EpOME [extracellular] + ADP [cytosol] + H+ [cytosol] + Pi [cytosol] | several | - | - | 9831619, 5555776, 23104810
Transport of 9 (10)-Epome, Diffusion | 9(10)-EpOME [cytosol] <=> 9(10)-EpOME [extracellular] | several | - | - | -
Transport of 12 (13)-Epome, FATP | 12(13)-EpOME [cytosol] + ATP [cytosol] + H2O [cytosol] => 12(13)-EpOME [extracellular] + ADP [cytosol] + H+ [cytosol] + Pi [cytosol] | several | - | - | 9831619, 5555776, 23104810
Transport of 12 (13)-Epome, Diffusion | 12(13)-EpOME [cytosol] <=> 12(13)-EpOME [extracellular] | several | - | - | -
Transport of 6-Oxo-Prostaglandin F1Alpha, Intracellular | 6-oxo-prostaglandin F1alpha [endoplasmic reticulum] <=> 6-oxo-prostaglandin F1alpha [cytosol] | several | - | - | -
ATP-driven transport of 5beta-cholestane-3alpha,7alpha,12alpha,24s,25-pentol (cytosol to extracellular) | 5beta-cholestane-3alpha,7alpha,12alpha,24s,25-pentol [cytosol] + ATP [cytosol] + H2O [cytosol] => 5beta-cholestane-3alpha,7alpha,12alpha,24s,25-pentol [extracellular] + ADP [cytosol] + H+ [cytosol] + Pi [cytosol] | several | - | ABCB11 or ABCC3 | -
Active Transport of 8-Dehydrocholesterol | ATP [cytosol] + H2O [cytosol] + 8-Dehydrocholesterol [cytosol] => ADP [cytosol] + H+ [cytosol] + Pi [cytosol] + 8-Dehydrocholesterol [extracellular] | several | - | - | -
Transport of 8-Dehydrocholesterol, Diffusion | 8-Dehydrocholesterol [cytosol] <=> 8-Dehydrocholesterol [extracellular] | several | - | - | -
Transport of Acetyl-Alanine | N-acetyl-L-alanine [cytosol] <=> N-acetyl-L-alanine [extracellular] | several | - | - | -
Transport of N-Acetyl-L-Asparagine | N-acetyl-L-asparagine [cytosol] <=> N-acetyl-L-asparagine [extracellular] | several | - | - | -
Transport of 6-Trans-Leukotriene B4, Active Transport | 6-trans-LTB4 [cytosol] + ATP [cytosol] + H2O [cytosol] => 6-trans-LTB4 [extracellular] + ADP [cytosol] + H+ [cytosol] + Pi [cytosol] | several | - | - | 7966417
Transport of Androsterone Sulfate | androsterone sulfate [cytosol] <=> androsterone sulfate [extracellular] | several | - | - | 20649839, 16317684
Transport of 5, 12, 20-Trihete, Active Transport | 5,12,20-TriHETE [cytosol] + ATP [cytosol] + H2O [cytosol] => 5,12,20-TriHETE [extracellular] + ADP [cytosol] + H+ [cytosol] + Pi [cytosol] | several | - | - | 7966417
Transport of Leukotriene B5, Active Transport | ATP [cytosol] + H2O [cytosol] + leukotriene B5 [cytosol] => ADP [cytosol] + H+ [cytosol] + leukotriene B5 [extracellular] + Pi [cytosol] | several | - | - | 7966417
Intracellular Transport of Cortisone | cortisone [endoplasmic reticulum] <=> cortisone [cytosol] | several | - | - | 20649839, 16317684
Extracellular Transport of Cortisone | cortisone [cytosol] <=> cortisone [extracellular] | several | - | - | 20649839, 16317684
Transport of dodecanedioic acid by FATP | ATP [cytosol] + H2O [cytosol] + dodecanedioic acid [cytosol] => ADP [cytosol] + H+ [cytosol] + Pi [cytosol] + dodecanedioic acid [extracellular] | several | - | - | 24653705, 9831619, 5555776, 23104810
Transport of dodecanedioic acid by Diffusion | dodecanedioic acid [cytosol] <=> dodecanedioic acid [extracellular] | several | - | - | -
Transport of N-Formimidoyl-L-Glutamate | N-formimino-L-glutamate [cytosol] <=> N-formimino-L-glutamate [extracellular] | several | - | - | -
Transport of Galactitol | galactitol [cytosol] <=> galactitol [extracellular] | several | - | - | -
Transport of Glycerol-2-Phosphate | 2 H+ [cytosol] + Glycerol 2-Phosphate [cytosol] <=> 2 H+ [extracellular] + Glycerol 2-Phosphate [extracellular] | several | - | - | -
Transport of Hexadecanediocacid by FATP | ATP [cytosol] + H2O [cytosol] + Hexadecanediocacid [cytosol] => ADP [cytosol] + H+ [cytosol] + Pi [cytosol] + Hexadecanediocacid [extracellular] | several | - | - | 24653705, 9831619, 5555776, 23104810
Transport of Hexadecanediocacid by Diffusion | Hexadecanediocacid [cytosol] <=> Hexadecanediocacid [extracellular] | several | - | - | 10331655, 11478366
Transport of Homogentisate | homogentisate [cytosol] <=> homogentisate [extracellular] | several | - | - | -
Transport of Homocitrulline | Homocitrulline [cytosol] <=> Homocitrulline [extracellular] | several | - | - | -
transport of 3-(3-Hydroxy-Phenyl)Propionate (extracellular to cytosol) | H+ [extracellular] + 3-(3-Hydroxy-Phenyl)Propionate [extracellular] <=> H+ [cytosol] + 3-(3-Hydroxy-Phenyl)Propionate [cytosol] | several | - | - | 15479001, 12663291, 12739169
Transport of Hexanoate, Peroxisome | hexanoyl-CoA [peroxisome] <=> hexanoyl-CoA [cytosol] | several | - | - | -
transport of hexanoyl-CoA (cytosol to mitochondria) | hexanoyl-CoA [cytosol] <=> hexanoyl-CoA [mitochondria] | several | - | DBI | -
Transport of Hexanoate, Cytosol | hexanoyl-CoA [cytosol] <=> hexanoyl-CoA [extracellular] | several | - | - | -
Transport of W-Carboxy Leukotriene B4, Active Transport | 20-COOH-LTB4 [cytosol] + ATP [cytosol] + H2O [cytosol] => 20-COOH-LTB4 [extracellular] + ADP [cytosol] + H+ [cytosol] + Pi [cytosol] | several | - | - | 7966417
Transport of W-Hydroxyl Leukotriene B4, Intracellular Transport | 20-OH-LTB4 [endoplasmic reticulum] + ATP [endoplasmic reticulum] + H2O [endoplasmic reticulum] => 20-OH-LTB4 [cytosol] + ADP [endoplasmic reticulum] + H+ [endoplasmic reticulum] + Pi [endoplasmic reticulum] | several | - | - | 7966417
Transport of W-Hydroxyl Leukotriene B4, Active Transport | 20-OH-LTB4 [cytosol] + ATP [cytosol] + H2O [cytosol] => 20-OH-LTB4 [extracellular] + ADP [cytosol] + H+ [cytosol] + Pi [cytosol] | several | - | - | 7966417
Transport of L-Pipecolic Acid by Sodium Symport, Extracellular | L-pipecolate [cytosol] + Na+ [cytosol] <=> L-pipecolate [extracellular] + Na+ [extracellular] | several | - | - | 7464982
Transport of L-Pipecolic Acid by Sodium Symport, Intracellular | L-pipecolate [cytosol] + Na+ [cytosol] <=> L-pipecolate [peroxisome] + Na+ [peroxisome] | several | - | - | 7464982
Transport of Lathosterol, Energy Dependant | ATP [cytosol] + H2O [cytosol] + lathosterol [cytosol] => ADP [cytosol] + H+ [cytosol] + lathosterol [extracellular] + Pi [cytosol] | several | - | - | -
Transport of Lathosterol, Diffusion | lathosterol [cytosol] <=> lathosterol [extracellular] | several | - | - | -
Transport of (R)-Mevalonate | (R)-mevalonate [cytosol] <=> (R)-mevalonate [extracellular] | several | - | - | 3643925
Transport of Myo-Inositol 1-Phosphate, Proton Symport | H+ [extracellular] + inositol-1-phosphate [extracellular] <=> H+ [cytosol] + inositol-1-phosphate [cytosol] | several | - | - | 8145081
transport of inositol-1-phosphate (cytosol to nucleus) | inositol-1-phosphate [cytosol] <=> inositol-1-phosphate [nucleus] | several | - | - | -
Transport of N- (Omega)-Hydroxyarginine, Diffusion | N-(omega)-hydroxyarginine [cytosol] <=> N-(omega)-hydroxyarginine [extracellular] | several | - | - | -
Transport of Phenylacetate by Diffusion | phenylacetate [cytosol] <=> phenylacetate [extracellular] | several | - | - | -
Transport of Erythro-5-Hydroxy-L-Lysinium, Diffusion | L-hydroxylysine [cytosol] <=> L-hydroxylysine [extracellular] | several | - | - | -
Transport of O-Phospho-L-Serine, Diffusion | 3-phosphoserine [cytosol] <=> 3-phosphoserine [extracellular] | several | - | - | -
Transport of L-Saccharopinate, Intracellular | saccharopine [cytosol] <=> saccharopine [mitochondria] | several | - | - | -
Transport of L-Saccharopinate, Extracellular | saccharopine [cytosol] <=> saccharopine [extracellular] | several | - | - | -
Transport of Sebacic Acid by Diffusion | sebacic acid [cytosol] <=> sebacic acid [extracellular] | several | - | - | 20086080, 16829065, 19801636, 10446294
Transport of suberic acid by Diffusion | suberic acid [cytosol] <=> suberic acid [extracellular] | several | - | - | 20086080, 16829065, 19801636, 10446294
Transport of Cis-5, 8-Tetradecadienoic Acid, Active Transport | ATP [cytosol] + H2O [cytosol] + (5Z,8Z)-tetradecadienoic acid [cytosol] => ADP [cytosol] + H+ [cytosol] + Pi [cytosol] + (5Z,8Z)-tetradecadienoic acid [extracellular] | several | - | - | 24653705, 9831619, 5555776, 23104810
Transport of Cis-5, 8-Tetradecadienoic Acid, Diffusion | (5Z,8Z)-tetradecadienoic acid [cytosol] <=> (5Z,8Z)-tetradecadienoic acid [extracellular] | several | - | - | -
Transport of L-Threonate by Active Transport | ATP [cytosol] + H2O [cytosol] + threonate [cytosol] => ADP [cytosol] + H+ [cytosol] + Pi [cytosol] + threonate [extracellular] | several | - | - | 10420182
Transport of Urocanate | urocanate [cytosol] <=> urocanate [extracellular] | several | - | - | -
Transport of W-Hydroxyl Arachidonic Acid, Intracellular | 20-HETE [endoplasmic reticulum] + ATP [endoplasmic reticulum] + H2O [endoplasmic reticulum] => 20-HETE [cytosol] + ADP [endoplasmic reticulum] + H+ [endoplasmic reticulum] + Pi [endoplasmic reticulum] | several | - | - | 24653705, 9831619, 5555776, 23104810
Transport of Acetyl Isoleucine, Intracellular | Acetyl Isoleucine (Chemspider Id: 9964364) [mitochondria] <=> Acetyl Isoleucine (Chemspider Id: 9964364) [cytosol] | several | - | - | -
Transport of Acetyl Isoleucine, Extracellular | Acetyl Isoleucine (Chemspider Id: 9964364) [cytosol] <=> Acetyl Isoleucine (Chemspider Id: 9964364) [extracellular] | several | - | - | -
Transport of Acetyl Leucine, Intracellular | N-Acetylleucine [mitochondria] <=> N-Acetylleucine [cytosol] | several | - | - | -
Transport of Acetyl Leucine, Extracellular | N-Acetylleucine [cytosol] <=> N-Acetylleucine [extracellular] | several | - | - | -
Transport of Acetyl Homoserine, Intracellular | Acetylhomoserine [mitochondria] <=> Acetylhomoserine [cytosol] | several | - | - | -
Transport of Acetyl Homoserine, Extracellular | Acetylhomoserine [cytosol] <=> Acetylhomoserine [extracellular] | several | - | - | -
Transport of Estriol | ATP [cytosol] + estriol [cytosol] + H2O [cytosol] => ADP [cytosol] + estriol [extracellular] + H+ [cytosol] + Pi [cytosol] | several | - | - | 19489700
Intracellular Transport of lysophosphatidic acid | lysophosphatidic acid [peroxisome] <=> lysophosphatidic acid [cytosol] | several | - | - | -
Indole Uptake into the Liver | Indole [extracellular] => Indole [cytosol] | several | - | - | 21343587
P-Cresol Uptake into the Liver | P-Cresol [extracellular] => P-Cresol [cytosol] | several | - | - | 21343587
Secretion of P-Cresol Sulfate | P-Cresol Sulfate [cytosol] <=> P-Cresol Sulfate [extracellular] | several | - | - | 21343587
3-hydroxycinnamic acid Uptake | 3-hydroxycinnamic acid [extracellular] <=> 3-hydroxycinnamic acid [cytosol] | several | - | - | 12904817, 12663291
Transport of L-Normetanephrine | normetanephrine [extracellular] <=> normetanephrine [cytosol] | several | - | - | 24870542
Transport of Metanephrine | L-metanephrine [extracellular] <=> L-metanephrine [cytosol] | several | - | - | 24870542
Transport of Trehalose, Reversible | trehalose [extracellular] <=> trehalose [cytosol] | several | - | - | 12065209
Transport of 16Alpha-Hydroxyestrone | 16alpha-hydroxyestrone [cytosol] <=> 16alpha-hydroxyestrone [extracellular] | several | - | - | 24870542
Transport of Maltotetraose, Reversible | maltotetraose [extracellular] <=> maltotetraose [cytosol] | several | - | - | 24870542
Transport of 6,7-Dihydrobiopterin | dihydrobiopterin [cytosol] <=> dihydrobiopterin [extracellular] | several | - | - | 24870542
Transport of AlaArgCys, Extracellular | H+ [extracellular] + Alanyl-Arginyl-Cysteine [extracellular] <=> H+ [cytosol] + Alanyl-Arginyl-Cysteine [cytosol] | several | - | SLC15A1 or SLC15A2 | -
Transport of AlaArgGly, Extracellular | H+ [extracellular] + Alanyl-Arginyl-Glycine [extracellular] <=> H+ [cytosol] + Alanyl-Arginyl-Glycine [cytosol] | several | - | SLC15A1 or SLC15A2 | -
Transport of AlaAsnLeu, Extracellular | H+ [extracellular] + Alanyl-Asparaginyl-Leucine [extracellular] <=> H+ [cytosol] + Alanyl-Asparaginyl-Leucine [cytosol] | several | - | SLC15A1 or SLC15A2 | -
Transport of AlaGlyLys, Extracellular | H+ [extracellular] + Alanyl-Glycyl-Lysine [extracellular] <=> H+ [cytosol] + Alanyl-Glycyl-Lysine [cytosol] | several | - | SLC15A1 or SLC15A2 | -
Transport of AlaHisAla, Extracellular | H+ [extracellular] + Alanyl-Histidyl-Alanine [extracellular] <=> H+ [cytosol] + Alanyl-Histidyl-Alanine [cytosol] | several | - | SLC15A1 or SLC15A2 | -
Transport of AlaLysThr, Extracellular | H+ [extracellular] + Alanyl-Lysine-Threonine [extracellular] <=> H+ [cytosol] + Alanyl-Lysine-Threonine [cytosol] | several | - | SLC15A1 or SLC15A2 | -
Transport of ArgAlaAla, Extracellular | H+ [extracellular] + Arginyl-Alanyl-Alanine [extracellular] <=> H+ [cytosol] + Arginyl-Alanyl-Alanine [cytosol] | several | - | SLC15A1 or SLC15A2 | -
Transport of ArgAlaPhe, Extracellular | H+ [extracellular] + Arginyl-Alanine-Phenylalanine [extracellular] <=> H+ [cytosol] + Arginyl-Alanine-Phenylalanine [cytosol] | several | - | SLC15A1 or SLC15A2 | -
Transport of ArgAlaThr, Extracellular | H+ [extracellular] + Arginyl-Alanyl-Threonine [extracellular] <=> H+ [cytosol] + Arginyl-Alanyl-Threonine [cytosol] | several | - | SLC15A1 or SLC15A2 | -
Transport of ArgArg, Extracellular | H+ [extracellular] + Arginyl-Arginine [extracellular] <=> H+ [cytosol] + Arginyl-Arginine [cytosol] | several | - | SLC15A1 or SLC15A2 | -
Transport of ArgArgLys, Extracellular | H+ [extracellular] + Arginyl-Arginyl-Lysine [extracellular] <=> H+ [cytosol] + Arginyl-Arginyl-Lysine [cytosol] | several | - | SLC15A1 or SLC15A2 | -
Transport of ArgArgMet, Extracellular | H+ [extracellular] + Arginyl-Arginyl-Metheonine [extracellular] <=> H+ [cytosol] + Arginyl-Arginyl-Metheonine [cytosol] | several | - | SLC15A1 or SLC15A2 | -
Transport of ArgCysGly, Extracellular | H+ [extracellular] + Arginyl-Cystinyl-Glycine [extracellular] <=> H+ [cytosol] + Arginyl-Cystinyl-Glycine [cytosol] | several | - | SLC15A1 or SLC15A2 | -
Transport of ArgCysSer, Extracellular | H+ [extracellular] + Arginyl-Cystinyl-Serine [extracellular] <=> H+ [cytosol] + Arginyl-Cystinyl-Serine [cytosol] | several | - | SLC15A1 or SLC15A2 | -
Transport of ArgGluGlu, Extracellular | H+ [extracellular] + Arginyl-Glutamyl-Glutamate [extracellular] <=> H+ [cytosol] + Arginyl-Glutamyl-Glutamate [cytosol] | several | - | SLC15A1 or SLC15A2 | -
Transport of ArgGluPro, Extracellular | H+ [extracellular] + Arginyl-Glutamyl-Proline [extracellular] <=> H+ [cytosol] + Arginyl-Glutamyl-Proline [cytosol] | several | - | SLC15A1 or SLC15A2 | -
Transport of ArgGlyGly, Extracellular | H+ [extracellular] + Arginyl-Glycyl-Glycine [extracellular] <=> H+ [cytosol] + Arginyl-Glycyl-Glycine [cytosol] | several | - | SLC15A1 or SLC15A2 | -
Transport of ArgHisThr, Extracellular | H+ [extracellular] + Arginyl-Histidyl-Threonine [extracellular] <=> H+ [cytosol] + Arginyl-Histidyl-Threonine [cytosol] | several | - | SLC15A1 or SLC15A2 | -
Transport of ArgLeuPhe, Extracellular | H+ [extracellular] + Arginyl-Leucyl-Phenylalanine [extracellular] <=> H+ [cytosol] + Arginyl-Leucyl-Phenylalanine [cytosol] | several | - | SLC15A1 or SLC15A2 | -
Transport of ArgLysAsp, Extracellular | H+ [extracellular] + Arginyl-Lysyl-Aspartate [extracellular] <=> H+ [cytosol] + Arginyl-Lysyl-Aspartate [cytosol] | several | - | SLC15A1 or SLC15A2 | -
Transport of ArgPheArg, Extracellular | H+ [extracellular] + Arginyl-Phenylalanine-Arginine [extracellular] <=> H+ [cytosol] + Arginyl-Phenylalanine-Arginine [cytosol] | several | - | SLC15A1 or SLC15A2 | -
Transport of ArgProMet, Extracellular | H+ [extracellular] + Arginyl-Prolyl-Methionine [extracellular] <=> H+ [cytosol] + Arginyl-Prolyl-Methionine [cytosol] | several | - | SLC15A1 or SLC15A2 | -
Transport of ArgProThr, Extracellular | H+ [extracellular] + Arginyl-Prolyl-Threonine [extracellular] <=> H+ [cytosol] + Arginyl-Prolyl-Threonine [cytosol] | several | - | SLC15A1 or SLC15A2 | -
Transport of ArgSerSer, Extracellular | H+ [extracellular] + Arginyl-Seryl-Serine [extracellular] <=> H+ [cytosol] + Arginyl-Seryl-Serine [cytosol] | several | - | SLC15A1 or SLC15A2 | -
Transport of ArgTyrVal, Extracellular | H+ [extracellular] + Arginyl-Tyrosyl-Valine [extracellular] <=> H+ [cytosol] + Arginyl-Tyrosyl-Valine [cytosol] | several | - | SLC15A1 or SLC15A2 | -
Transport of ArgValCys, Extracellular | H+ [extracellular] + Arginyl-Valyl-Cysteine [extracellular] <=> H+ [cytosol] + Arginyl-Valyl-Cysteine [cytosol] | several | - | SLC15A1 or SLC15A2 | -
Transport of ArgValTrp, Extracellular | H+ [extracellular] + Arginyl-Valyl-Tryptophan [extracellular] <=> H+ [cytosol] + Arginyl-Valyl-Tryptophan [cytosol] | several | - | SLC15A1 or SLC15A2 | -
Transport of AsnAsnArg, Extracellular | H+ [extracellular] + Asparaginyl-Asparaginyl-Arginine [extracellular] <=> H+ [cytosol] + Asparaginyl-Asparaginyl-Arginine [cytosol] | several | - | SLC15A1 or SLC15A2 | -
Transport of AsnCysCys, Extracellular | H+ [extracellular] + Asparaginyl-Cysteinyl-Cysteine [extracellular] <=> H+ [cytosol] + Asparaginyl-Cysteinyl-Cysteine [cytosol] | several | - | SLC15A1 or SLC15A2 | -
Transport of AsnMetPro, Extracellular | H+ [extracellular] + Asparaginyl-Methionyl-Proline [extracellular] <=> H+ [cytosol] + Asparaginyl-Methionyl-Proline [cytosol] | several | - | SLC15A1 or SLC15A2 | -
Transport of AsnPheAsp, Extracellular | H+ [extracellular] + Asparaginyl-Phenylalanyl-Aspartate [extracellular] <=> H+ [cytosol] + Asparaginyl-Phenylalanyl-Aspartate [cytosol] | several | - | SLC15A1 or SLC15A2 | -
Transport of AsnPheCys, Extracellular | H+ [extracellular] + Asparaginyl-Phenylalanyl-Cysteine [extracellular] <=> H+ [cytosol] + Asparaginyl-Phenylalanyl-Cysteine [cytosol] | several | - | SLC15A1 or SLC15A2 | -
Transport of AsnTyrGly, Extracellular | H+ [extracellular] + Asparaginyl-Tyrosyl-Glycine [extracellular] <=> H+ [cytosol] + Asparaginyl-Tyrosyl-Glycine [cytosol] | several | - | SLC15A1 or SLC15A2 | -
Transport of AsnTyrPhe, Extracellular | H+ [extracellular] + Asparaginyl-Tyrosyl-Phenylalanine [extracellular] <=> H+ [cytosol] + Asparaginyl-Tyrosyl-Phenylalanine [cytosol] | several | - | SLC15A1 or SLC15A2 | -
Transport of AsnTyrThr, Extracellular | H+ [extracellular] + Asparaginyl-Tyrosyl-Threonine [extracellular] <=> H+ [cytosol] + Asparaginyl-Tyrosyl-Threonine [cytosol] | several | - | SLC15A1 or SLC15A2 | -
Transport of AspAlaArg, Extracellular | H+ [extracellular] + Aspartyl-Alanyl-Arginine [extracellular] <=> H+ [cytosol] + Aspartyl-Alanyl-Arginine [cytosol] | several | - | SLC15A1 or SLC15A2 | -
Transport of AspAsnGlu, Extracellular | H+ [extracellular] + Aspartyl-Asparaginyl-Glutamate [extracellular] <=> H+ [cytosol] + Aspartyl-Asparaginyl-Glutamate [cytosol] | several | - | SLC15A1 or SLC15A2 | -
Transport of AspGlu, Extracellular | H+ [extracellular] + Aspartyl-Glutamate [extracellular] <=> H+ [cytosol] + Aspartyl-Glutamate [cytosol] | several | - | SLC15A1 or SLC15A2 | -
Transport of AspGluPro, Extracellular | H+ [extracellular] + Aspartyl-Glutamyl-Proline [extracellular] <=> H+ [cytosol] + Aspartyl-Glutamyl-Proline [cytosol] | several | - | SLC15A1 or SLC15A2 | -
Transport of AspGluTrp, Extracellular | H+ [extracellular] + Aspartyl-Glutamyl-Tryptophan [extracellular] <=> H+ [cytosol] + Aspartyl-Glutamyl-Tryptophan [cytosol] | several | - | SLC15A1 or SLC15A2 | -
Transport of AspHisCys, Extracellular | H+ [extracellular] + Aspartyl-Histidyl-Cysteine [extracellular] <=> H+ [cytosol] + Aspartyl-Histidyl-Cysteine [cytosol] | several | - | SLC15A1 or SLC15A2 | -
Transport of AspHisPro, Extracellular | H+ [extracellular] + Aspartyl-Histidyl-Proline [extracellular] <=> H+ [cytosol] + Aspartyl-Histidyl-Proline [cytosol] | several | - | SLC15A1 or SLC15A2 | -
Transport of AspLysGlu, Extracellular | H+ [extracellular] + Aspartyl-Lysyl-Glutamate [extracellular] <=> H+ [cytosol] + Aspartyl-Lysyl-Glutamate [cytosol] | several | - | SLC15A1 or SLC15A2 | -
Transport of AspLysHis, Extracellular | H+ [extracellular] + Aspartyl-Lysyl-Histidine [extracellular] <=> H+ [cytosol] + Aspartyl-Lysyl-Histidine [cytosol] | several | - | SLC15A1 or SLC15A2 | -
Transport of AspMetAsp, Extracellular | H+ [extracellular] + Aspartyl-Methionyl-Aspartate [extracellular] <=> H+ [cytosol] + Aspartyl-Methionyl-Aspartate [cytosol] | several | - | SLC15A1 or SLC15A2 | -
Transport of AspProLys, Extracellular | H+ [extracellular] + Aspartyl-Prolyl-Lysine [extracellular] <=> H+ [cytosol] + Aspartyl-Prolyl-Lysine [cytosol] | several | - | SLC15A1 or SLC15A2 | -
Transport of AspValAsn, Extracellular | H+ [extracellular] + Aspartyl-Valyl-Asparagine [extracellular] <=> H+ [cytosol] + Aspartyl-Valyl-Asparagine [cytosol] | several | - | SLC15A1 or SLC15A2 | -
Transport of CysAsnMet, Extracellular | H+ [extracellular] + Cystyl-Asparaginyl-Methionine [extracellular] <=> H+ [cytosol] + Cystyl-Asparaginyl-Methionine [cytosol] | several | - | SLC15A1 or SLC15A2 | -
Transport of CysAspPhe, Extracellular | H+ [extracellular] + Cystyl-Aspartyl-Phenylalanine [extracellular] <=> H+ [cytosol] + Cystyl-Aspartyl-Phenylalanine [cytosol] | several | - | SLC15A1 or SLC15A2 | -
Transport of CysCys, Extracellular | H+ [extracellular] + Cystyl-Cysteine [extracellular] <=> H+ [cytosol] + Cystyl-Cysteine [cytosol] | several | - | SLC15A1 or SLC15A2 | -
Transport of CysGlnMet, Extracellular | H+ [extracellular] + Cystyl-Glutaminyl-Methionine [extracellular] <=> H+ [cytosol] + Cystyl-Glutaminyl-Methionine [cytosol] | several | - | SLC15A1 or SLC15A2 | -
Transport of CysGluHis, Extracellular | H+ [extracellular] + Cystyl-Glutamyl-Histidine [extracellular] <=> H+ [cytosol] + Cystyl-Glutamyl-Histidine [cytosol] | several | - | SLC15A1 or SLC15A2 | -
Transport of CysGluTrp, Extracellular | H+ [extracellular] + Cystyl-Glutamyl-Tryptophan [extracellular] <=> H+ [cytosol] + Cystyl-Glutamyl-Tryptophan [cytosol] | several | - | SLC15A1 or SLC15A2 | -
Transport of CysLeuThr, Extracellular | H+ [extracellular] + Cystyl-Leucyl-Threonine [extracellular] <=> H+ [cytosol] + Cystyl-Leucyl-Threonine [cytosol] | several | - | SLC15A1 or SLC15A2 | -
Transport of CysSerMet, Extracellular | H+ [extracellular] + Cystyl-Seryl-Methionine [extracellular] <=> H+ [cytosol] + Cystyl-Seryl-Methionine [cytosol] | several | - | SLC15A1 or SLC15A2 | -
Transport of CysTyrAsn, Extracellular | H+ [extracellular] + Cystyl-Tyrosyl-Asparagine [extracellular] <=> H+ [cytosol] + Cystyl-Tyrosyl-Asparagine [cytosol] | several | - | SLC15A1 or SLC15A2 | -
Transport of GlnAsnGln, Extracellular | H+ [extracellular] + Glutaminyl-Asparaginyl-Glutamine [extracellular] <=> H+ [cytosol] + Glutaminyl-Asparaginyl-Glutamine [cytosol] | several | - | SLC15A1 or SLC15A2 | -
Transport of GlnHisHis, Extracellular | H+ [extracellular] + Glutaminyl-Histidyl-Histidine [extracellular] <=> H+ [cytosol] + Glutaminyl-Histidyl-Histidine [cytosol] | several | - | SLC15A1 or SLC15A2 | -
Transport of GlnHisLys, Extracellular | H+ [extracellular] + Glutaminyl-Histidyl-Lysine [extracellular] <=> H+ [cytosol] + Glutaminyl-Histidyl-Lysine [cytosol] | several | - | SLC15A1 or SLC15A2 | -
Transport of GlnLysLys, Extracellular | H+ [extracellular] + Glutaminyl-Lysyl-Lysine [extracellular] <=> H+ [cytosol] + Glutaminyl-Lysyl-Lysine [cytosol] | several | - | SLC15A1 or SLC15A2 | -
Transport of GlnLysTrp, Extracellular | H+ [extracellular] + Glutaminyl-Lysyl-Tryptophan [extracellular] <=> H+ [cytosol] + Glutaminyl-Lysyl-Tryptophan [cytosol] | several | - | SLC15A1 or SLC15A2 | -
Transport of GlnProGlu, Extracellular | H+ [extracellular] + Glutaminyl-Prolyl-Glutamate [extracellular] <=> H+ [cytosol] + Glutaminyl-Prolyl-Glutamate [cytosol] | several | - | SLC15A1 or SLC15A2 | -
Transport of GlnTrpGlu, Extracellular | H+ [extracellular] + Glutaminyl-Tryptophanyl-Glutamate [extracellular] <=> H+ [cytosol] + Glutaminyl-Tryptophanyl-Glutamate [cytosol] | several | - | SLC15A1 or SLC15A2 | -
Transport of GlnTyrLeu, Extracellular | H+ [extracellular] + Glutaminyl-Tyrosyl-Leucine [extracellular] <=> H+ [cytosol] + Glutaminyl-Tyrosyl-Leucine [cytosol] | several | - | SLC15A1 or SLC15A2 | -
Transport of GluArgLeu, Extracellular | H+ [extracellular] + Glutamyl-Arginyl-Leucine [extracellular] <=> H+ [cytosol] + Glutamyl-Arginyl-Leucine [cytosol] | several | - | SLC15A1 or SLC15A2 | -
Transport of GluAsnLeu, Extracellular | H+ [extracellular] + Glutamyl-Asparaginyl-Leucine [extracellular] <=> H+ [cytosol] + Glutamyl-Asparaginyl-Leucine [cytosol] | several | - | SLC15A1 or SLC15A2 | -
Transport of GluGlu, Extracellular | H+ [extracellular] + Glutamyl-Glutamate [extracellular] <=> H+ [cytosol] + Glutamyl-Glutamate [cytosol] | several | - | SLC15A1 or SLC15A2 | -
Transport of GluIleLys, Extracellular | H+ [extracellular] + Glutamyl-Isoleucyl-Lysine [extracellular] <=> H+ [cytosol] + Glutamyl-Isoleucyl-Lysine [cytosol] | several | - | SLC15A1 or SLC15A2 | -
Transport of GluLeu, Extracellular | H+ [extracellular] + Glutamyl-Leucine [extracellular] <=> H+ [cytosol] + Glutamyl-Leucine [cytosol] | several | - | SLC15A1 or SLC15A2 | -

Subsystem: Transport reactions